AOC3: pathway-derived functional interactions
Reactome functional interaction network. Organism: Homo sapiens.

- AOC3 is acted on by [expression control] CEBPB.